# microtubule cytoskeleton
Organism: Homo sapiens
Source: HumanCellMap, localization

Members (118):
ACTR10, ANKRD28, ANKRD52, BTBD8, CAMSAP1, CAMSAP2, CAMSAP3, CBL, CCNB1, CCSER2, CDC27, CDK5RAP2, CENPE, CENPF, CEP104, CEP170, CEP170B, CEP41, CEP43, CEP44, CFAP97, CHMP2B, CKAP2, CKAP2L, CKAP5, CLASP1, CLASP2, CLIP1, CTTNBP2, DCDC2, DCLK1, DCLK2, DCTN1, DCTN4, DLGAP5, DYNC1H1, DYNC1I2, DYNC1LI1, DYNC1LI2, EDF1, EML4, ESPL1, FAM161A, FBXO5, FILIP1, FSD1, GAS2L3, GEN1, GTSE1, HMMR
IPO7, JAKMIP1, KATNA1, KIF14, KIF15, KIF1B, KIF1C, KIF24, KIF2A, KIF2C, KNSTRN, LUZP1, MACF1, MAP1A, MAP1S, MAP2, MAP4, MAP7, MAP7D1, MAP7D2, MAP7D3, MAP9, MAPRE1, MAPRE2, MAPRE3, MAPT, MARF1, MAST4, MTCL1, MTCL2, MTUS1, NAV1, NAV2, NCKAP5, NDC80, NEK1, NEK4, PATL1, PPP1R13L, PRC1, PRR36, PSRC1, SETD7, SH3PXD2B, SKA1, SKA3, SLAIN1, SLAIN2, SPAG5, SPECC1L
SYBU, SYNJ2, TAOK2, TDRD7, TMEM79, TRIM26, TRIM36, TRIO, TROAP, TTBK2, TTF2, TTN, TUBB2B, TUBB3, UFD1, WDR47, WDR62, ZC2HC1A